Curated chemical-gene interactions, Comparative Toxicogenomics Database
Organism: Danio rerio

The compound results in increased expression of mRNA:
- abcc2 (PMID 21266201)
- mt2 (PMID 16690118)

Interactions in context:
- ABCC2 protein results in increased secretion of the compound (PMID 21266201)

Compound: Mercury (MeSH D008628)
